hydroxyflutamide
Homo sapiens, Comparative Toxicogenomics Database, MeSH C014290

Hydroxyflutamide results in decreased expression of mRNA:
- CYP11A1, KLK3, LCP1, MSMB, SF1, SRD5A1 (PMID 29556062)
- PIP (PMID 10402478)

Hydroxyflutamide results in decreased phosphorylation of protein:
- AR, CDH2, CTNNB1 (PMID 28163245)

Hydroxyflutamide results in increased phosphorylation of protein:
- CDH1, RAF1 (PMID 28163245)

Hydroxyflutamide affects the phosphorylation of protein:
- MAPK1, MAPK3 (PMID 28163245)

Hydroxyflutamide affects the activity of protein:
- AR (PMID 26867867)

Hydroxyflutamide results in decreased activity of protein:
- AR (PMID 11861975)

Hydroxyflutamide results in increased expression of mRNA:
- CYP17A1 (PMID 29556062)

Hydroxyflutamide affects the expression of mRNA:
- KLK3 (PMID 25454221)

Hydroxyflutamide affects the secretion of protein:
- KLK3 (PMID 20363314)

Hydroxyflutamide results in increased secretion of protein:
- KLK3 (PMID 35595151)

Interactions in context:
- hydroxyflutamide inhibits the reaction [Dihydrotestosterone results in increased expression of ADAMTS1 mRNA] (PMID 17018655)
- hydroxyflutamide inhibits the reaction [Dihydrotestosterone results in increased expression of ADAMTS1 protein] (PMID 17018655)
- AR protein mutant form results in increased susceptibility to hydroxyflutamide (PMID 27473015)
- [AR protein mutant form results in increased susceptibility to hydroxyflutamide] which results in increased activity of AR protein mutant form (PMID 27473015)
- hydroxyflutamide binds to and results in decreased activity of AR protein (PMID 15994236, 21506597)
- hydroxyflutamide binds to and results in increased activity of AR protein (PMID 12114440)
- hydroxyflutamide binds to and results in increased activity of AR protein mutant form (PMID 21506597)
- hydroxyflutamide inhibits the reaction [[6-fluorotestosterone co-treated with Norgestrel] binds to and results in increased activity of AR protein] (PMID 33049310)
- hydroxyflutamide inhibits the reaction [Cadmium Chloride binds to AR protein] (PMID 11751618)
- hydroxyflutamide inhibits the reaction [Cadmium Chloride results in decreased expression of AR mRNA] (PMID 11751618)
- hydroxyflutamide inhibits the reaction [Cadmium Chloride results in decreased expression of AR protein] (PMID 11751618)
- hydroxyflutamide inhibits the reaction [Dihydrotestosterone binds to and results in increased activity of AR protein] (PMID 11861974)
- hydroxyflutamide inhibits the reaction [[Dihydrotestosterone co-treated with Estradiol] results in decreased expression of AR mRNA] (PMID 18275596)
- hydroxyflutamide inhibits the reaction [[Dihydrotestosterone co-treated with Estradiol] results in decreased expression of AR protein] (PMID 18275596)
- hydroxyflutamide inhibits the reaction [Dihydrotestosterone inhibits the reaction [Estradiol results in decreased expression of AR protein]] (PMID 18275596)
- hydroxyflutamide inhibits the reaction [Dihydrotestosterone results in increased activity of AR protein] (PMID 11861974, 12730620, 19672399)
- hydroxyflutamide inhibits the reaction [Dihydrotestosterone results in increased expression of AR mRNA] (PMID 21295777)
- hydroxyflutamide inhibits the reaction [Metribolone results in increased activity of AR protein] (PMID 10053169, 18324785)
- hydroxyflutamide inhibits the reaction [Stanozolol binds to and results in increased activity of AR protein] (PMID 28009930)
- hydroxyflutamide inhibits the reaction [Testosterone binds to and results in increased activity of AR protein] (PMID 29392883)
- hydroxyflutamide inhibits the reaction [Testosterone results in increased phosphorylation of AR protein] (PMID 28163245)
- OSM protein promotes the reaction [hydroxyflutamide binds to and results in increased activity of AR protein] (PMID 12114440)
- 2-(2-chloro-4-iodophenylamino)-N-cyclopropylmethoxy-3,4-difluorobenzamide inhibits the reaction [hydroxyflutamide results in increased phosphorylation of CDH1 protein] (PMID 28163245)
- 2-(2-chloro-4-iodophenylamino)-N-cyclopropylmethoxy-3,4-difluorobenzamide inhibits the reaction [hydroxyflutamide results in decreased phosphorylation of CDH2 protein] (PMID 28163245)
- Wortmannin inhibits the reaction [hydroxyflutamide results in decreased phosphorylation of CDH2 protein] (PMID 28163245)
- 2-(2-chloro-4-iodophenylamino)-N-cyclopropylmethoxy-3,4-difluorobenzamide inhibits the reaction [hydroxyflutamide results in decreased phosphorylation of CTNNB1 protein] (PMID 28163245)
- Wortmannin inhibits the reaction [hydroxyflutamide results in decreased phosphorylation of CTNNB1 protein] (PMID 28163245)
- hydroxyflutamide binds to and results in increased activity of ESR1 protein (PMID 33049310)
- hydroxyflutamide inhibits the reaction [[Dihydrotestosterone co-treated with Estradiol] results in decreased expression of ESR1 protein] (PMID 18275596)
- hydroxyflutamide inhibits the reaction [Dihydrotestosterone inhibits the reaction [BCG Vaccine results in increased expression of IL6 mRNA]] (PMID 14532843)
- hydroxyflutamide inhibits the reaction [1,2-dibromo-4-(1,2-dibromoethyl)cyclohexane results in increased expression of KLK3 protein] (PMID 29556062)
- hydroxyflutamide inhibits the reaction [Dihydrotestosterone results in increased expression of KLK3 mRNA] (PMID 25454221, 35595151)
- hydroxyflutamide inhibits the reaction [Dihydrotestosterone results in increased expression of KLK3 protein] (PMID 29556062)
- hydroxyflutamide inhibits the reaction [Dihydrotestosterone results in increased secretion of KLK3 protein] (PMID 35595151)
- hydroxyflutamide inhibits the reaction [Testosterone affects the phosphorylation of MAPK1 protein] (PMID 28163245)
- hydroxyflutamide inhibits the reaction [Testosterone affects the phosphorylation of MAPK3 protein] (PMID 28163245)
- hydroxyflutamide binds to and results in increased activity of NR1I2 protein (PMID 33049310)
- hydroxyflutamide inhibits the reaction [Dihydrotestosterone results in increased expression of PIP mRNA] (PMID 10402478)
- hydroxyflutamide binds to and results in increased activity of PPARG protein (PMID 33049310)
- Wortmannin promotes the reaction [hydroxyflutamide results in increased phosphorylation of RAF1 protein] (PMID 28163245)
- hydroxyflutamide binds to and results in increased activity of THRA protein (PMID 33049310)
- hydroxyflutamide binds to and results in increased activity of THRB protein (PMID 33049310)

Effects on cell and tissue processes:
- hydroxyflutamide affects activation of protein kinase B activity, in Prostate, Cell Line, Tumor (PMID 28163245)
- hydroxyflutamide inhibits the reaction [Estradiol results in increased cell population proliferation], in MCF-7 Cells (PMID 24213142)
- hydroxyflutamide results in decreased cell population proliferation, in Prostate, Cell Line, Tumor (PMID 7855976)
- hydroxyflutamide results in increased negative regulation of androgen receptor signaling pathway, in Cell Line, Tumor (PMID 30247711)
